Organism: Azospirillum sp. B510
Source: RegPrecise 3
Regulator type: Transcription factor
Regulation mode: repressor
Size: 1 genes in 1 operons
Method: comparative genomics reconstruction; positions are relative to the first gene's start codon

Regulated operons:
Operon ccpA
  Site: AGTTTAGAATAATTCCAGATT at -173 (score 6)
  ccpA (AZL_001890): Cytochrome c551 peroxidase (EC 1.11.1.5)

Regulon: Irr regulon
Biological process: Iron homeostasis
Effector: Heme
Regulator family: FUR
Regulator locus tag: AZL_026170
Regulog: Irr - Rhodospirillales
